Inositol Phosphates
Bos taurus, Comparative Toxicogenomics Database, MeSH D007295

Interactions in context:
- EDN1 protein results in increased chemical synthesis of Inositol Phosphates (PMID 11572466)
